Compound: Dioscorine
KEGG compound C10142

## Properties
  Formula: C13H19NO2
  Exact mass: 221.1416
  Mol weight: 221.30

## Classification
  Phytochemical compounds > Alkaloids > Alkaloids derived from lysine > Piperidine alkaloids

## Cross-references
  CAS: 3329-91-7
  PubChem: 12328
  ChEBI: 4628
  KNApSAcK: C00002036
  NIKKAJI: J15.138F
